Reaction: NAD+ + N-gamma-(D-1,2-dithiolane-3-pentanoyl)-N-[Tris(hydroxymethyl)methyl] butanamide <-> NADH + H+ + Oxidized N-alpha-(D-1,2-dithiolane-3-pentanoyl)-N-[Tris(hydroxymethyl)methyl] butanamide (SABIO-RK)

Pisum sativum: dihydrolipoyl dehydrogenase (EC 1.8.1.4), LPD (P31023). Source: Interaction between the lipoamide-containing H-protein and the lipoamide dehydrogenase (L-protein) of the glycine decarboxylase multienzyme system. 1. Biochemical studies (PMID 10806385).
  N-gamma-(D-1,2-dithiolane-3-pentanoyl)-N-[Tris(hydroxymethyl)methyl] butanamide + NAD+ => NADH + Oxidized N-alpha-(D-1,2-dithiolane-3-pentanoyl)-N-[Tris(hydroxymethyl)methyl] butanamide + H+; tissue leaf; rate law Michaelis-Menten; pH 7.5, 30 °C; concentration(NAD+) 0.003 M, kcat 383 ± 30 s^-1, Vmax 1.917e-09 ± 2e-10 mol/s, concentration(unknown compound) 1e-08 M, Km(N-gamma-(D-1,2-dithiolane-3-pentanoyl)-N-[Tris(hydroxymethyl)methyl] butanamide) 8.6e-05 ± 6e-06 M, kcat/Km(N-gamma-(D-1,2-dithiolane-3-pentanoyl)-N-[Tris(hydroxymethyl)methyl] butanamide) 4.4e+06 ± 1.8e+05 M^-1 s^-1, concentration(N-gamma-(D-1,2-dithiolane-3-pentanoyl)-N-[Tris(hydroxymethyl)methyl] butanamide) 2e-09 to 3e-08 M